Synthesis and turnover of phosphatidylcholine
Phosphatidylcholine Synthesis Influences the Diacylglycerol  Homeostasis Required for Sec14p-dependent Golgi Function and Cell  Growth. Annette L. Henneberry, et al. Mol Biol Cell. 2001 Mar;12(3):511-520. PMC30960, F1

Synthesis and turnover of phosphatidylcholine. The Kennedy pathway for the synthesis of phosphatidylcholine and its turnover by phospholipiase D are illustrated. Known yeast genes are in indicated in italics.
